CFAP157: pathway-derived functional interactions
Reactome functional interaction network. Organism: Homo sapiens.

CFAP157 is acted on by [expression control] FOXA1.